Operon: yeaGH
Species: Escherichia coli K-12 MG1655
Database: RegulonDB 14.5
Location: 1866908-1870238, forward strand
Promoter sequences: the transcription start is the capital letter

Genes in order:
1. yeaG (b1783): protein kinase YeaG
2. yeaH (b1784): DUF444 domain-containing protein YeaH

Transcription units:
- yeaG, yeaH, from promoter yeaGp2, start -143 from yeaG, sequence ccgtgcaggcaagttttccatttgccatctacgcttaattttgaaggtgtatcaccgggcAcgttgttctcatcgtcgata; repressed by SdsR. Weak evidence, PMID 11121068, 11742689, 17010160, 15659685, 15716429, 12657059, 26621053, 30514772, 24947454.
- yeaG, yeaH, from promoter yeaGp1 (sigma54), start -93 from yeaG, sequence atcaccgggcacgttgttctcatcgtcgataaaatggcatgagagttgctgtgttttagcAagagacgtcgttcagtttac; activated by NtrC-Pasp, ppGpp. Unrated evidence, PMID 11121068, 17010160, 12657059, 26621053, 30514772, 24947454.
